Dipeptide transport ATP-binding protein dppF (dppF, PA4506)

Organism: Pseudomonas aeruginosa PAO1
Location: Cell inner membrane; Peripheral membrane protein (Potential)
General function: Involved in nucleotide binding
Specific function: Part of the binding-protein-dependent transport system for dipeptides. Probably responsible for energy coupling to the transport system

Gene Ontology:
Function: adenyl nucleotide binding; adenyl ribonucleotide binding; ATP binding; ATPase activity; binding; catalytic activity; hydrolase activity; hydrolase activity, acting on acid anhydrides; hydrolase activity, acting on acid anhydrides, in phosphorus-containing anhydrides; nucleoside binding; nucleoside-triphosphatase activity; nucleotide binding; peptide transporter activity; purine nucleoside binding; pyrophosphatase activity; substrate-specific transporter activity; transporter activity
Process: establishment of localization; peptide transport; transport